mevalonate pathway
Source: HumanCyc, through Pathway Commons. Organism: Homo sapiens.
Genes (10): ACAT1, ACAT2, HMGCR, HMGCS1, HMGCS2, IDI1, IDI2, MVD, MVK, PMVK
Small molecules (18): (3S)-3-hydroxy-3-methylglutaryl-CoA(5-); (R)-5-diphosphonatomevalonate(4-); (R)-5-phosphonatomevalonate(3-); (R)-mevalonate; 2-trans,6-trans-farnesyl diphosphate(3-); ADP(3-); ATP(4-); acetoacetyl-CoA(4-); acetyl-CoA(4-); cholesterol; coenzyme A(4-); geranyl diphosphate(3-); isopentenyl diphosphate(3-); magnesium(2+); mevinolinate; potassium(1+); prenyl diphosphate(3-); sodium(1+)
The pairs below are inferred automatically from reactions and complexes. Any citations are for those, not for the pair itself.

Network:
- cholesterol affects HMGCR [PMID 10561571, 10698924, 12477733, 16581047, 17516993, 18024962].
- Each of 2-trans,6-trans-farnesyl diphosphate(3-), geranyl diphosphate(3-) affects MVK [PMID 4300840, 9325256].
- magnesium(2+) affects IDI1 [PMID 8806705].
- sodium(1+) affects ACAT1 [PMID 17371050].
- potassium(1+) affects ACAT1 [PMID 5725512, 8487503, 17371050].
- mevinolinate affects HMGCR [PMID 10698924].
- ACAT1 catalyses a step that precedes the step catalysed by ACAT2 [PMID 5725512, 15733928, 17371050]; HMGCS1 [PMID 5725512, 7913309, 17371050]; HMGCS2 [PMID 676035, 3709573, 5725512, 7893153, 11479731, 17371050].
- ACAT2 catalyses a step that precedes the step catalysed by ACAT1 [PMID 5725512, 15733928, 17371050]; HMGCS1 [PMID 1358203, 7911016, 7913309, 9380443, 15733928]; HMGCS2 [PMID 1358203, 7893153, 15733928].
- HMGCR catalyses a step that precedes the step catalysed by ACAT1 [PMID 2991281, 5725512, 8584017, 10698924, 17371050]; ACAT2 [PMID 2991281, 6833883, 8584017, 10698924, 15733928, 17015489 and 1 more]; MVK [PMID 1377680, 1967820, 9325256, 10698924, 11111075, 14730012].
- HMGCS1 catalyses a step that precedes the step catalysed by ACAT1 [PMID 5725512, 7913309, 17371050]; ACAT2 [PMID 1358203, 7913309, 15733928]; HMGCR [PMID 1358203, 1967820, 6833883, 7913309, 10698924, 17015489 and 1 more].
- HMGCS2 catalyses a step that precedes the step catalysed by ACAT1 [PMID 676035, 3709573, 5725512, 7893153, 11479731, 17371050]; ACAT2 [PMID 1358203, 7893153, 15733928]; HMGCR [PMID 1358203, 6833883, 7893153, 10698924, 17015489, 18216769].
- MVD catalyses a step that precedes the step catalysed by IDI1 [PMID 8188698, 8626466, 8806705, 11111079, 18823933]; IDI2 [PMID 8188698, 8626466, 8806705, 11111079, 17202134, 18823933].
- MVK catalyses a step that precedes the step catalysed by PMVK [PMID 1377680, 9325256, 11111075, 14729858, 14730012, 16519518 and 1 more].
- PMVK catalyses a step that precedes the step catalysed by MVD [PMID 6833883, 8188698, 8626466, 11111079, 14729858, 16519518 and 4 more].
- isopentenyl diphosphate(3-) is consumed under control of IDI1 [PMID 8806705, 11111079]; IDI2 [PMID 8806705, 11111079, 17202134].
- (R)-mevalonate is consumed under control of MVK [PMID 1377680, 9325256, 11111075, 14730012].
- (3S)-3-hydroxy-3-methylglutaryl-CoA(5-) is consumed under control of HMGCR [PMID 1967820, 10698924].
- acetoacetyl-CoA(4-) is consumed under control of ACAT1 [PMID 3709573, 17371050]; ACAT2 [PMID 15733928]; HMGCS1 [PMID 1358203, 7913309]; HMGCS2 [PMID 1358203, 7893153, 11479731].
- coenzyme A(4-) is consumed under control of ACAT1 [PMID 676035, 3709573, 5725512, 8584017, 17371050]; ACAT2 [PMID 8584017, 15733928].
- acetyl-CoA(4-) is consumed under control of ACAT1 [PMID 676035, 17371050, 20167786, 34289383]; ACAT2 [PMID 7911016, 9380443, 11108725, 15733928]; HMGCS1 [PMID 1358203, 7913309]; HMGCS2 [PMID 1358203, 7893153, 11479731].
- (R)-5-diphosphonatomevalonate(4-) is consumed under control of MVD [PMID 8626466, 18823933].
- (R)-5-phosphonatomevalonate(3-) is consumed under control of PMVK [PMID 6833883, 11111079, 14729858, 16519518, 17015489, 17902708 and 1 more].
- isopentenyl diphosphate(3-) is used to produce prenyl diphosphate(3-) [PMID 6833883, 11111079, 17015489, 18216769].
- (R)-mevalonate is used to produce (R)-5-phosphonatomevalonate(3-) [PMID 1377680, 6833883, 11111075, 11111079, 14730012, 17015489 and 1 more].
- (3S)-3-hydroxy-3-methylglutaryl-CoA(5-) is used to produce (R)-mevalonate, coenzyme A(4-) [PMID 1967820, 10698924].
- acetoacetyl-CoA(4-) is used to produce (3S)-3-hydroxy-3-methylglutaryl-CoA(5-) [PMID 7913309]; coenzyme A(4-) [PMID 1358203, 7893153, 7913309, 11087424, 11108725, 11479731 and 1 more]; acetyl-CoA(4-) [PMID 3709573].
- coenzyme A(4-) is used to produce acetyl-CoA(4-) [PMID 238571, 676035, 1121274, 1127438, 1358203, 1371749 and 117 more].
- acetyl-CoA(4-) is used to produce (3S)-3-hydroxy-3-methylglutaryl-CoA(5-) [PMID 7913309]; acetoacetyl-CoA(4-) [PMID 3709573, 7911016, 9380443, 11108725]; coenzyme A(4-) [PMID 34392, 676035, 1121274, 1127438, 1339386, 1358203 and 233 more].
- (R)-5-diphosphonatomevalonate(4-) is used to produce (R)-5-phosphonatomevalonate(3-), ATP(4-), isopentenyl diphosphate(3-).
- (R)-5-phosphonatomevalonate(3-) is used to produce (R)-5-diphosphonatomevalonate(4-).
- ACAT1 controls production of acetoacetyl-CoA(4-) [PMID 17371050]; coenzyme A(4-) [PMID 676035, 17371050, 20167786, 34289383]; acetyl-CoA(4-) [PMID 676035, 3709573, 5725512, 17371050].
- ACAT2 controls production of acetoacetyl-CoA(4-), coenzyme A(4-) [PMID 7911016, 9380443, 11108725, 15733928]; acetyl-CoA(4-) [PMID 15733928].
- HMGCR controls production of (R)-mevalonate, coenzyme A(4-) [PMID 1967820, 2991281, 6833883, 10698924, 17015489, 18216769].
- HMGCS1 controls production of (3S)-3-hydroxy-3-methylglutaryl-CoA(5-) [PMID 7913309]; coenzyme A(4-) [PMID 1358203, 7913309].
- HMGCS2 controls production of (3S)-3-hydroxy-3-methylglutaryl-CoA(5-) [PMID 7893153]; coenzyme A(4-) [PMID 1358203, 7893153, 11479731].
- IDI1 controls production of prenyl diphosphate(3-) [PMID 8806705, 11111079].
- IDI2 controls production of prenyl diphosphate(3-) [PMID 11111079, 17202134].
- MVD controls production of isopentenyl diphosphate(3-) [PMID 6833883, 8188698, 8626466, 17015489, 18216769, 18823933].
- MVK controls production of (R)-5-phosphonatomevalonate(3-) [PMID 1377680, 9325256, 11111075, 14730012].
- PMVK controls production of (R)-5-diphosphonatomevalonate(4-) [PMID 16519518, 17902708].
- ADP(3-) reacts with (R)-5-diphosphonatomevalonate(4-).
- acetoacetyl-CoA(4-) reacts with coenzyme A(4-) [PMID 3709573]; acetyl-CoA(4-) [PMID 1358203, 7893153, 7913309, 11087424, 11108725, 11479731].